Mannose-6-phosphate isomerase (gene MPI, UniProt P34949, HMDBP00797, locus 15q22-qter); also called PMI, Phosphohexomutase, Phosphomannose isomerase

Organism: Homo sapiens
EC: 5.3.1.8
Location: Cytoplasm (Probable)
General function: Involved in mannose-6-phosphate isomerase activity
Specific function: Involved in the synthesis of the GDP-mannose and dolichol-phosphate-mannose required for a number of critical mannosyl transfer reactions.
Domains: PMI_typeI (PF01238)

Reactions
Mannose 6-phosphate = Fructose 6-phosphate (experimental data)
Mannose 6-phosphate = Beta-D-Fructose 6-phosphate (experimental data; R01819)

Associated metabolites
Mannose 6-phosphate; Fructose 6-phosphate; Zinc; Beta-D-Fructose 6-phosphate

Pathways
Amino sugar and nucleotide sugar metabolism (map00520); Fructose and mannose metabolism (map00051); Fructose and mannose metabolism (map00051); Fructose intolerance, hereditary (SMP00725); Fructosuria (SMP00561); GDP-alpha-D-mannose biosynthesis

Gene Ontology
Biological process: dolichol-linked oligosaccharide biosynthetic process; post-translational protein modification; protein N-linked glycosylation via asparagine; GDP-mannose biosynthetic process
Cellular component: cytosol
Function: cation binding; metal ion binding; binding; catalytic activity; transition metal ion binding; zinc ion binding; intramolecular oxidoreductase activity, interconverting aldoses and ketoses; intramolecular oxidoreductase activity; mannose-6-phosphate isomerase activity; ion binding; isomerase activity
Molecular function: metal ion binding; zinc ion binding; mannose-6-phosphate isomerase activity
Process: metabolic process; carbohydrate metabolic process; primary metabolic process

References
PMID 14702039, PMID 15489334, PMID 19413330, PMID 8307007, PMID 10980531, PMID 9585601, PMID 9525984, PMID 11134235, PMID 11350186, PMID 12357336, PMID 12414827